Doxorubicin (part 15 of 15)
Rattus norvegicus, Comparative Toxicogenomics Database, MeSH D004317

- [Doxorubicin affects reactive oxygen species metabolic process] which results in increased abundance of Reactive Oxygen Species, in Embryo, Mammalian, Heart, Myoblasts, Cell Line, Mitochondria (PMID 32652078)
- [Doxorubicin affects reactive oxygen species metabolic process] which results in increased abundance of Reactive Oxygen Species, in Heart, Myoblasts, Cell Line (PMID 32525084, 35093381)
- [Doxorubicin affects reactive oxygen species metabolic process] which results in increased abundance of Reactive Oxygen Species, in Embryo, Mammalian, Heart Ventricles, Cell Line (PMID 34358621)
- [Doxorubicin affects reactive oxygen species metabolic process] which results in increased abundance of Reactive Oxygen Species, in Myocytes, Cardiac, Cell Line (PMID 34605098, 38395252)
- [Doxorubicin affects reactive oxygen species metabolic process] which results in increased abundance of Reactive Oxygen Species, in Myocardium, Cell Line (PMID 37030624)
- [Doxorubicin affects reactive oxygen species metabolic process] which results in increased abundance of Reactive Oxygen Species, in Myocytes, Cardiac, Cells, Cultured (PMID 36639017)
- Doxorubicin results in increased reactive oxygen species metabolic process, in Myocytes, Cardiac, Cell Line (PMID 24211423)
- Doxorubicin results in increased reactive oxygen species metabolic process, in Myocytes, Cardiac, Cells, Cultured (PMID 34105389)
- Doxorubicin results in increased reactive oxygen species metabolic process, in Myocytes, Cardiac, Cell Line, Transformed, Intracellular Space (PMID 38573338)
- Doxorubicin results in increased reactive oxygen species metabolic process, in Myoblasts, Cardiac, Cell Line, Transformed (PMID 39725191)
- Doxorubicin results in increased reactive oxygen species metabolic process, in Myoblasts, Cardiac, Cell Line, Transformed, Mitochondria (PMID 39725191)
- [Doxorubicin results in increased reactive oxygen species metabolic process] which results in increased abundance of Reactive Oxygen Species, in Myocytes, Cardiac, Cells, Cultured, Intracellular Space (PMID 34105389)
- [Doxorubicin results in increased reactive oxygen species metabolic process] which results in increased abundance of Reactive Oxygen Species, in Myocytes, Cardiac, Cell Line, Transformed, Intracellular Space (PMID 38573338)
- [Doxorubicin results in increased reactive oxygen species metabolic process] which results in increased abundance of Reactive Oxygen Species, in Myoblasts, Cardiac, Cell Line, Transformed (PMID 39725191)
- [Doxorubicin results in increased reactive oxygen species metabolic process] which results in increased abundance of Reactive Oxygen Species, in Myoblasts, Cardiac, Cell Line, Transformed, Mitochondria (PMID 39725191)
- epigallocatechin gallate affects the reaction [Doxorubicin affects reactive oxygen species metabolic process], in Myocytes, Cardiac (PMID 20666448)
- ferrostatin-1 inhibits the reaction [[Doxorubicin results in increased reactive oxygen species metabolic process] which results in increased abundance of Reactive Oxygen Species], in Myocytes, Cardiac, Cell Line, Transformed, Intracellular Space (PMID 38573338)
- Glycyrrhizic Acid inhibits the reaction [[Doxorubicin affects reactive oxygen species metabolic process] which results in increased abundance of Reactive Oxygen Species], in Heart, Myoblasts, Cell Line (PMID 32525084)
- GW 6471 inhibits the reaction [SIRT6 protein inhibits the reaction [[Doxorubicin affects reactive oxygen species metabolic process] which results in increased abundance of Reactive Oxygen Species]], in Myocytes, Cardiac, Cell Line (PMID 38395252)
- Melatonin inhibits the reaction [[Doxorubicin affects reactive oxygen species metabolic process] which results in increased abundance of Reactive Oxygen Species], in Heart, Myoblasts, Cell Line (PMID 35093381)
- OTUD7B protein affects the reaction [[Doxorubicin affects reactive oxygen species metabolic process] which results in increased abundance of Reactive Oxygen Species], in Myocytes, Cardiac, Cells, Cultured (PMID 36639017)
- Phosphocreatine inhibits the reaction [[Doxorubicin affects reactive oxygen species metabolic process] which results in increased abundance of Reactive Oxygen Species], in Embryo, Mammalian, Heart Ventricles, Cell Line (PMID 34358621)
- sesamin inhibits the reaction [Doxorubicin results in increased reactive oxygen species metabolic process], in Myocytes, Cardiac, Cell Line (PMID 24211423)
- SIRT1 protein affects the reaction [[Doxorubicin affects reactive oxygen species metabolic process] which results in increased abundance of Reactive Oxygen Species], in Myocardium, Cell Line (PMID 37030624)
- SIRT6 protein inhibits the reaction [[Doxorubicin affects reactive oxygen species metabolic process] which results in increased abundance of Reactive Oxygen Species], in Myocytes, Cardiac, Cell Line (PMID 38395252)
- YAP1 protein affects the reaction [Melatonin inhibits the reaction [[Doxorubicin affects reactive oxygen species metabolic process] which results in increased abundance of Reactive Oxygen Species]], in Heart, Myoblasts, Cell Line (PMID 35093381)
- alamandine affects the reaction [Doxorubicin affects regulation of blood pressure], in Cardiovascular System (PMID 33882726)
- Doxorubicin affects regulation of blood pressure, in Cardiovascular System (PMID 33882726)
- celastrol inhibits the reaction [Doxorubicin results in decreased regulation of cardiac conduction], in Heart (PMID 30588110)
- Doxorubicin results in decreased regulation of cardiac conduction, in Heart (PMID 30588110)
- Doxorubicin affects regulation of cell size, in Myocytes, Cardiac (PMID 35093381)
- Melatonin inhibits the reaction [Doxorubicin affects regulation of cell size], in Myocytes, Cardiac (PMID 35093381)
- Verteporfin inhibits the reaction [Melatonin inhibits the reaction [Doxorubicin affects regulation of cell size]], in Myocytes, Cardiac (PMID 35093381)
- corilagin inhibits the reaction [Doxorubicin affects regulation of heart rate], in Heart (PMID 34369273)
- Doxorubicin affects regulation of heart rate, in Heart (PMID 30342983, 32691977, 33704910)
- geraniol inhibits the reaction [Doxorubicin affects regulation of heart rate], in Heart (PMID 34343525)
- necrostatin-1 inhibits the reaction [Doxorubicin affects regulation of heart rate], in Heart (PMID 35137609)
- plumbagin inhibits the reaction [Doxorubicin affects regulation of heart rate], in Heart (PMID 32691977)
- Trimetazidine inhibits the reaction [Doxorubicin affects regulation of heart rate], in Heart (PMID 33704910)
- Doxorubicin affects regulation of insulin secretion involved in cellular response to glucose stimulus, in Insulin-Secreting Cells, Cell Line (PMID 27255381)
- betanin inhibits the reaction [Doxorubicin affects regulation of mitochondrial membrane permeability], in Myocytes, Cardiac, Cells, Cultured, Mitochondria (PMID 34105389)
- Cyclosporine inhibits the reaction [Doxorubicin affects regulation of mitochondrial membrane permeability], in Myocytes, Cardiac, Cells, Cultured, Mitochondria (PMID 34105389)
- Doxorubicin affects regulation of mitochondrial membrane permeability, in Myocytes, Cardiac, Cells, Cultured, Mitochondria (PMID 34105389)
- 4-(((4-carboxybutyl) (2- (5-fluoro-2-((4'-(trifluoromethyl) biphenyl-4-yl)methoxy)phenyl)ethyl) amino)methyl)benzoic acid inhibits the reaction [Doxorubicin affects regulation of mitochondrial membrane potential], in Embryo, Mammalian, Heart, Myoblasts, Cell Line, Mitochondria (PMID 32652078)
- Amlodipine inhibits the reaction [Doxorubicin results in decreased regulation of mitochondrial membrane potential], in Myocytes, Cardiac, Cells, Cultured (PMID 12628736)
- Atorvastatin inhibits the reaction [Doxorubicin affects regulation of mitochondrial membrane potential], in Myocytes, Cardiac, Cell Line (PMID 21775390)
- Caffeine inhibits the reaction [Doxorubicin affects regulation of mitochondrial membrane potential], in Myocytes, Cardiac, Cells, Cultured (PMID 30377735)
- Chitosan analog inhibits the reaction [Doxorubicin affects regulation of mitochondrial membrane potential], in Myocytes, Cardiac, Cell Line (PMID 30928397)
- Doxorubicin affects regulation of mitochondrial membrane potential, in Myocytes, Cardiac, Cell Line (PMID 21775390, 24211423, 30928397)
- Doxorubicin affects regulation of mitochondrial membrane potential, in Heart Ventricles, Muscle Cells, Mitochondria (PMID 28495616)
- Doxorubicin affects regulation of mitochondrial membrane potential, in Myocytes, Cardiac, Cells, Cultured (PMID 30377735)
- Doxorubicin affects regulation of mitochondrial membrane potential, in Heart, Myoblasts, Cell Line (PMID 29913208, 35093381)
- Doxorubicin affects regulation of mitochondrial membrane potential, in Heart Ventricles, Myocytes, Cardiac, Cells, Cultured (PMID 30831132)
- Doxorubicin affects regulation of mitochondrial membrane potential, in Embryo, Mammalian, Heart, Myoblasts, Cell Line, Mitochondria (PMID 32652078)
- Doxorubicin affects regulation of mitochondrial membrane potential, in Myocytes, Cardiac, Cell Line, Mitochondria (PMID 39089415)
- Doxorubicin affects regulation of mitochondrial membrane potential, in Myoblasts, Cardiac, Cell Line, Transformed, Mitochondria (PMID 39725191)
- Doxorubicin results in decreased regulation of mitochondrial membrane potential, in Myocytes, Cardiac, Cells, Cultured (PMID 12628736)
- Heparin promotes the reaction [Doxorubicin affects regulation of mitochondrial membrane potential], in Myocytes, Cardiac, Cells, Cultured (PMID 30377735)
- Lithium Chloride inhibits the reaction [Doxorubicin affects regulation of mitochondrial membrane potential], in Myocytes, Cardiac, Cells, Cultured (PMID 30377735)
- Melatonin inhibits the reaction [Doxorubicin affects regulation of mitochondrial membrane potential], in Heart, Myoblasts, Cell Line (PMID 35093381)
- Micafungin inhibits the reaction [Doxorubicin affects regulation of mitochondrial membrane potential], in Myocytes, Cardiac, Cell Line, Mitochondria (PMID 39089415)
- MIR23A mRNA affects the reaction [Doxorubicin affects regulation of mitochondrial membrane potential], in Heart Ventricles, Myocytes, Cardiac, Cells, Cultured (PMID 30831132)
- salvianolic acid B inhibits the reaction [Doxorubicin affects regulation of mitochondrial membrane potential], in Heart Ventricles, Muscle Cells, Mitochondria (PMID 28495616)
- sesamin inhibits the reaction [Doxorubicin affects regulation of mitochondrial membrane potential], in Myocytes, Cardiac, Cell Line (PMID 24211423)
- SFRP1 protein affects the reaction [Doxorubicin affects regulation of mitochondrial membrane potential], in Myocytes, Cardiac, Cells, Cultured (PMID 30377735)
- YAP1 protein affects the reaction [Melatonin inhibits the reaction [Doxorubicin affects regulation of mitochondrial membrane potential]], in Heart, Myoblasts, Cell Line (PMID 35093381)
- Carvedilol inhibits the reaction [Doxorubicin results in decreased regulation of systemic arterial blood pressure], in Cardiovascular System (PMID 26036690)
- Doxorubicin affects regulation of systemic arterial blood pressure, in Arteries (PMID 32691977)
- Doxorubicin results in decreased regulation of systemic arterial blood pressure, in Cardiovascular System (PMID 26036690)
- Febuxostat inhibits the reaction [Doxorubicin results in decreased regulation of systemic arterial blood pressure], in Cardiovascular System (PMID 26036690)
- plumbagin inhibits the reaction [Doxorubicin affects regulation of systemic arterial blood pressure], in Arteries (PMID 32691977)
- Doxorubicin results in increased regulation of transcription from RNA polymerase II promoter in response to DNA damage, in Liver (PMID 27181935)
- Fungal Polysaccharides inhibits the reaction [Doxorubicin results in increased regulation of transcription from RNA polymerase II promoter in response to DNA damage], in Liver (PMID 27181935)
- Chitosan analog inhibits the reaction [Doxorubicin results in increased release of cytochrome c from mitochondria], in Myocytes, Cardiac, Cell Line (PMID 30928397)
- Doxorubicin results in increased release of cytochrome c from mitochondria, in Myocytes, Cardiac, Cell Line (PMID 30928397)
- Doxorubicin results in increased release of cytochrome c from mitochondria, in Kidney, Mitochondria (PMID 39043266)
- [Doxorubicin results in increased release of cytochrome c from mitochondria] which affects the localization of CYCS protein, in Kidney, Mitochondria (PMID 39043266)
- Phosphocreatine inhibits the reaction [[Doxorubicin results in increased release of cytochrome c from mitochondria] which affects the localization of CYCS protein], in Kidney, Mitochondria (PMID 39043266)
- Doxorubicin results in increased release of sequestered calcium ion into cytosol by endoplasmic reticulum, in Ovarian Follicle, Cells, Cultured (PMID 30476324)
- SRC protein affects the reaction [Doxorubicin results in increased release of sequestered calcium ion into cytosol by endoplasmic reticulum], in Ovarian Follicle, Cells, Cultured (PMID 30476324)
- Cholecalciferol inhibits the reaction [[Doxorubicin affects renal system process] which results in decreased uptake of Technetium Tc 99m Dimercaptosuccinic Acid], in Kidney (PMID 32812453)
- Doxorubicin affects renal system process, in Kidney (PMID 32812453)
- [Doxorubicin affects renal system process] which results in decreased uptake of Technetium Tc 99m Dimercaptosuccinic Acid, in Kidney (PMID 32812453)
- paricalcitol inhibits the reaction [[Doxorubicin affects renal system process] which results in decreased uptake of Technetium Tc 99m Dimercaptosuccinic Acid], in Kidney (PMID 32812453)
- [Curcumin results in decreased response to antineoplastic agent] which results in decreased susceptibility to Doxorubicin, in Heart (PMID 29315967)
- Acetylcysteine inhibits the reaction [Doxorubicin results in increased response to oxidative stress], in Myocytes, Cardiac, Cells, Cultured (PMID 12628736)
- Acetylcysteine inhibits the reaction [Doxorubicin results in increased response to oxidative stress], in Liver (PMID 21104935)
- Acetylcysteine inhibits the reaction [[Doxorubicin results in increased response to oxidative stress] which results in decreased abundance of Ascorbic Acid], in Liver (PMID 21104935)
- Acetylcysteine inhibits the reaction [[Doxorubicin results in increased response to oxidative stress] which results in decreased abundance of Vitamin E], in Liver (PMID 21104935)
- Amlodipine inhibits the reaction [Doxorubicin results in increased response to oxidative stress], in Myocytes, Cardiac, Cells, Cultured (PMID 12628736)
- Carvedilol inhibits the reaction [Doxorubicin results in increased response to oxidative stress], in Myocytes, Cardiac, Cell Line (PMID 15380674)
- CAT inhibits the reaction [Doxorubicin results in increased response to oxidative stress], in Myocytes, Cardiac, Cells, Cultured (PMID 12628736)
- Doxorubicin affects response to oxidative stress, in Myoblasts, Cardiac, Cell Line (PMID 24211725)
- Doxorubicin results in increased response to oxidative stress, in Myocytes, Cardiac, Cells, Cultured (PMID 12628736)
- Doxorubicin results in increased response to oxidative stress, in Liver, Microsomes (PMID 7744298)
- Doxorubicin results in increased response to oxidative stress, in Myocytes, Cardiac, Cell Line (PMID 15380674)
- Doxorubicin results in increased response to oxidative stress, in Liver (PMID 21104935)
- Doxorubicin results in increased response to oxidative stress, in Myocytes, Cardiac (PMID 30636491)
- [Doxorubicin results in increased response to oxidative stress] which results in decreased abundance of Ascorbic Acid, in Liver (PMID 21104935)
- [Doxorubicin results in increased response to oxidative stress] which results in decreased abundance of Vitamin E, in Liver (PMID 21104935)
- Glutathione inhibits the reaction [Doxorubicin results in increased response to oxidative stress], in Myocytes, Cardiac, Cells, Cultured (PMID 12628736)
- KEAP1 protein affects the reaction [Doxorubicin affects response to oxidative stress], in Myoblasts, Cardiac, Cell Line (PMID 24211725)
- Doxorubicin results in decreased spermatogenesis, in Testis (PMID 24593989)
- Propolis inhibits the reaction [Doxorubicin results in decreased spermatogenesis], in Testis (PMID 24593989)
- Doxorubicin results in decreased steroid biosynthetic process, in Testis (PMID 24593989)
- Propolis inhibits the reaction [Doxorubicin results in decreased steroid biosynthetic process], in Testis (PMID 24593989)
- corilagin inhibits the reaction [Doxorubicin results in decreased succinate dehydrogenase activity], in Heart, Mitochondria (PMID 34605098)
- Doxorubicin results in decreased succinate dehydrogenase activity, in Heart, Mitochondria (PMID 34605098)
- betanin inhibits the reaction [Doxorubicin results in decreased succinate dehydrogenase (ubiquinone) activity], in Myocytes, Cardiac, Mitochondria (PMID 34105389)
- Doxorubicin results in decreased succinate dehydrogenase (ubiquinone) activity, in Myocytes, Cardiac, Mitochondria (PMID 34105389)
- allyl isothiocyanate inhibits the reaction [Doxorubicin results in decreased superoxide dismutase activity], in Heart (PMID 34635025)
- anethole inhibits the reaction [Doxorubicin results in decreased superoxide dismutase activity], in Heart (PMID 39029857)
- anethole inhibits the reaction [Doxorubicin results in decreased superoxide dismutase activity], in Kidney (PMID 39029857)
- Betaine inhibits the reaction [Doxorubicin results in decreased superoxide dismutase activity], in Kidney (PMID 37840533)
- Betaine inhibits the reaction [Doxorubicin results in decreased superoxide dismutase activity], in Serum (PMID 38651543)
- caryophyllene inhibits the reaction [Doxorubicin results in decreased superoxide dismutase activity] (PMID 30836069)
- Catechin inhibits the reaction [Doxorubicin results in decreased superoxide dismutase activity], in Heart (PMID 34427160)
- Chitosan analog inhibits the reaction [Doxorubicin results in decreased superoxide dismutase activity], in Heart (PMID 30928397)
- corilagin inhibits the reaction [Doxorubicin results in decreased superoxide dismutase activity], in Heart, Mitochondria (PMID 34605098)
- crocin inhibits the reaction [Doxorubicin results in decreased superoxide dismutase activity], in Heart (PMID 26807765)
- dapagliflozin inhibits the reaction [Doxorubicin results in decreased superoxide dismutase activity], in Heart (PMID 38997059)
- dioscin inhibits the reaction [Doxorubicin results in decreased superoxide dismutase activity], in Kidney (PMID 28082111)
- Doxorubicin results in decreased superoxide dismutase activity, in Kidney (PMID 17582587, 25268985, 28082111)
- Doxorubicin results in decreased superoxide dismutase activity, in Serum (PMID 26721193, 33882726, 38651543)
- Doxorubicin results in decreased superoxide dismutase activity, in Heart (PMID 26807765, 30928397, 33484087)
- Doxorubicin results in decreased superoxide dismutase activity, in Myocytes, Cardiac, Cells, Cultured (PMID 27565713)
- Doxorubicin results in decreased superoxide dismutase activity, in Plasma (PMID 17582587)
- Doxorubicin results in decreased superoxide dismutase activity, in Liver (PMID 17582587, 31100273, 33827303)
- Doxorubicin results in decreased superoxide dismutase activity, in Heart, Myoblasts, Cell Line (PMID 29913208)
- Doxorubicin results in decreased superoxide dismutase activity, in Embryo, Mammalian, Heart, Cell Line (PMID 30885636)
- Doxorubicin results in decreased superoxide dismutase activity (PMID 30836069)
- Doxorubicin results in decreased superoxide dismutase activity, in Myocardium, Mitochondria (PMID 34343525)
- Doxorubicin results in decreased superoxide dismutase activity, in Heart, Mitochondria (PMID 34605098)
- Doxorubicin results in decreased superoxide dismutase activity, in Myocardium, Cell Line (PMID 37030624)
- Doxorubicin results in decreased superoxide dismutase activity, in Myocardium (PMID 33882726)
- Doxorubicin results in decreased superoxide dismutase activity, in Myocytes, Cardiac, Cell Line (PMID 39089415)
- Doxorubicin results in increased superoxide dismutase activity, in Serum (PMID 32525084)
- Doxorubicin results in increased superoxide dismutase activity, in Kidney (PMID 39043266)
- Drugs, Chinese Herbal inhibits the reaction [Doxorubicin results in decreased superoxide dismutase activity], in Plasma (PMID 17582587)
- Drugs, Chinese Herbal inhibits the reaction [Doxorubicin results in decreased superoxide dismutase activity], in Liver (PMID 17582587)
- Drugs, Chinese Herbal inhibits the reaction [Doxorubicin results in decreased superoxide dismutase activity], in Kidney (PMID 17582587)
- Exenatide inhibits the reaction [Doxorubicin results in decreased superoxide dismutase activity], in Embryo, Mammalian, Heart, Cell Line (PMID 30885636)
- geraniol inhibits the reaction [Doxorubicin results in decreased superoxide dismutase activity], in Myocardium, Mitochondria (PMID 34343525)
- Glycyrrhizic Acid inhibits the reaction [Doxorubicin results in increased superoxide dismutase activity], in Serum (PMID 32525084)
- iodopravadoline inhibits the reaction [caryophyllene inhibits the reaction [Doxorubicin results in decreased superoxide dismutase activity]] (PMID 30836069)
- Luteolin inhibits the reaction [Doxorubicin results in decreased superoxide dismutase activity], in Liver (PMID 33827303)
- Luteolin inhibits the reaction [Doxorubicin results in decreased superoxide dismutase activity], in Kidney (PMID 33827303)
- MALT1 protein inhibits the reaction [Micafungin inhibits the reaction [Doxorubicin results in decreased superoxide dismutase activity]], in Myocytes, Cardiac, Cell Line (PMID 39089415)
- Micafungin inhibits the reaction [Doxorubicin results in decreased superoxide dismutase activity], in Myocytes, Cardiac, Cell Line (PMID 39089415)
- morin inhibits the reaction [Doxorubicin results in decreased superoxide dismutase activity], in Liver (PMID 31100273)
- morin inhibits the reaction [Doxorubicin results in decreased superoxide dismutase activity], in Kidney (PMID 31100273)
- Phosphocreatine inhibits the reaction [Doxorubicin results in increased superoxide dismutase activity], in Kidney (PMID 39043266)
- Poly(ADP-ribose) Polymerase Inhibitors inhibits the reaction [Doxorubicin results in decreased superoxide dismutase activity], in Heart, Myoblasts, Cell Line (PMID 29913208)
- Proanthocyanidins inhibits the reaction [Doxorubicin results in decreased superoxide dismutase activity], in Heart (PMID 33484087)
- puag-haad inhibits the reaction [Doxorubicin results in decreased superoxide dismutase activity], in Heart (PMID 38997059)
- SIRT1 protein affects the reaction [Doxorubicin results in decreased superoxide dismutase activity], in Myocardium, Cell Line (PMID 37030624)
- thymoquinone inhibits the reaction [Doxorubicin results in decreased superoxide dismutase activity], in Kidney (PMID 25268985)
- Vitamin E inhibits the reaction [Doxorubicin results in decreased superoxide dismutase activity], in Heart (PMID 38997059)
- Curcumin inhibits the reaction [Doxorubicin results in increased superoxide-generating NADPH oxidase activity], in Heart (PMID 34047412)
- Doxorubicin results in increased superoxide-generating NADPH oxidase activity, in Heart (PMID 34047412)
- Doxorubicin affects testosterone biosynthetic process, in Serum (PMID 32394736)
- [Doxorubicin affects testosterone biosynthetic process] which results in decreased abundance of Testosterone, in Serum (PMID 32394736)
- thymoquinone inhibits the reaction [[Doxorubicin affects testosterone biosynthetic process] which results in decreased abundance of Testosterone], in Serum (PMID 32394736)
- [Doxorubicin co-treated with chloroquine diphosphate] inhibits the reaction [Thioacetamide results in decreased translation], in Serum (PMID 29133031)
- Doxorubicin inhibits the reaction [Thioacetamide results in decreased translation], in Serum (PMID 29133031)
- Doxorubicin results in increased triglyceride biosynthetic process, in Serum (PMID 26721193)
- Doxorubicin results in decreased triglyceride homeostasis, in Serum (PMID 29474904)
- Doxorubicin results in decreased triglyceride homeostasis, in Plasma (PMID 30682439)
- [Doxorubicin results in decreased triglyceride homeostasis] which results in increased abundance of Triglycerides, in Serum (PMID 29474904)
- [Doxorubicin results in decreased triglyceride homeostasis] which results in increased abundance of Triglycerides, in Plasma (PMID 30682439)
- Quercetin inhibits the reaction [Doxorubicin results in decreased triglyceride homeostasis], in Serum (PMID 29474904)
- Quercetin inhibits the reaction [[Doxorubicin results in decreased triglyceride homeostasis] which results in increased abundance of Triglycerides], in Serum (PMID 29474904)
- Betaine inhibits the reaction [[Doxorubicin affects triglyceride metabolic process] which results in increased abundance of Triglycerides], in Serum (PMID 38651543)
- corilagin inhibits the reaction [[Doxorubicin affects triglyceride metabolic process] which results in increased abundance of Triglycerides], in Serum (PMID 34605098)
- Doxorubicin affects triglyceride metabolic process, in Serum (PMID 34605098, 38651543)
- [Doxorubicin affects triglyceride metabolic process] which results in increased abundance of Triglycerides, in Serum (PMID 34605098, 38651543)
- Doxorubicin affects unsaturated fatty acid biosynthetic process, in Serum (PMID 34273911)
- [Doxorubicin affects unsaturated fatty acid biosynthetic process] which results in decreased abundance of oleylamide, in Serum (PMID 34273911)
- anethole inhibits the reaction [[Doxorubicin affects urate metabolic process] which results in increased abundance of Uric Acid], in Serum (PMID 39029857)
- Doxorubicin affects urate metabolic process, in Serum (PMID 39029857)
- [Doxorubicin affects urate metabolic process] which results in increased abundance of Uric Acid, in Serum (PMID 39029857)
- Doxorubicin results in decreased urate metabolic process, in Kidney (PMID 25411067)
- Doxorubicin results in decreased urate metabolic process, in Plasma (PMID 30682439)
- Doxorubicin results in decreased urate metabolic process, in Serum (PMID 31376360, 34015281)
- [Doxorubicin results in decreased urate metabolic process] which results in decreased abundance of Urea, in Plasma (PMID 30682439)
- [Doxorubicin results in decreased urate metabolic process] which results in increased abundance of Urea, in Serum (PMID 31376360, 34015281)
- Nicorandil inhibits the reaction [Doxorubicin results in decreased urate metabolic process], in Serum (PMID 31376360)
- Nicorandil inhibits the reaction [[Doxorubicin results in decreased urate metabolic process] which results in increased abundance of Urea], in Serum (PMID 31376360)
- Quercetin inhibits the reaction [Doxorubicin results in decreased urate metabolic process], in Kidney (PMID 25411067)
- Doxorubicin affects urea cycle, in Serum (PMID 31830546)
- [Doxorubicin affects urea cycle] which results in increased abundance of Urea, in Serum (PMID 31830546)
- Doxorubicin results in increased urea cycle, in Serum (PMID 31100273)
- morin inhibits the reaction [Doxorubicin results in increased urea cycle], in Serum (PMID 31100273)
- Betaine inhibits the reaction [[Doxorubicin affects urea metabolic process] which results in increased abundance of Urea], in Serum (PMID 37840533)
- Doxorubicin affects urea metabolic process, in Serum (PMID 33827303, 34273911, 37840533)
- [Doxorubicin affects urea metabolic process] which results in increased abundance of Urea, in Serum (PMID 33827303, 34273911, 37840533)
- Luteolin inhibits the reaction [[Doxorubicin affects urea metabolic process] which results in increased abundance of Urea], in Serum (PMID 33827303)
- Doxorubicin results in increased vacuole organization, in Heart, Cytoplasm (PMID 28495616)
- Doxorubicin results in increased vacuole organization, in Heart, Myocardium (PMID 35137609)
- necrostatin-1 affects the reaction [Doxorubicin results in increased vacuole organization], in Heart, Myocardium (PMID 35137609)
- salvianolic acid B inhibits the reaction [Doxorubicin results in increased vacuole organization], in Heart, Cytoplasm (PMID 28495616)
- Doxorubicin affects valine metabolic process, in Serum (PMID 34273911)
- [Doxorubicin affects valine metabolic process] which results in decreased abundance of Valine, in Serum (PMID 34273911)
- Doxorubicin affects ventricular cardiac muscle tissue morphogenesis, in Heart, Myocardium (PMID 35137609)
- necrostatin-1 affects the reaction [Doxorubicin affects ventricular cardiac muscle tissue morphogenesis], in Heart, Myocardium (PMID 35137609)
